EC 1.14.13.186: 20-oxo-5-O-mycaminosyltylactone 23-monooxygenase (BRENDA)
Class: Oxidoreductases > Acting on paired donors, with incorporation or reduction of molecular oxygen > With NADH or NADPH as one donor, and incorporation of one atom of oxygen into the other donor
transferred to EC 1.14.15.34